Reaction: N-hexadecanoylethanolamine (MNXM107548) + H2O (WATER) = hexadecanoate (MNXM108) + ethanolamine (MNXM218)
Mass and charge balanced.
Compounds:
- N-hexadecanoylethanolamine (MNXM107548; chebi:71464), C18H37NO2, charge 0, SMILES CCCCCCCCCCCCCCCC(=O)NCCO
- H2O (WATER; mnx:WATER), H2O, charge 0, SMILES [H]O[H]
- hexadecanoate (MNXM108; chebi:7896), C16H31O2, charge -1, SMILES CCCCCCCCCCCCCCCC(=O)[O-]
- ethanolamine (MNXM218; chebi:57603), C2H8NO, charge 1, SMILES [NH3+]CCO

The same reaction in each source database:
- MetaCyc: palmitoyl ethanolamide + H2O => palmitate + ethanolamine
- Rhea: N-hexadecanoylethanolamine + H2O = ethanolamine + hexadecanoate
- SABIO-RK: H2O + Palmitoylethanolamide = Ethanolamine + Palmitate

Names: N-(long-chain-acyl)ethanolamine deacylase; fatty acid amide hydrolase
EC numbers: 3.5.1.60 (N-(long-chain-acyl)ethanolamine deacylase); 3.5.1.99 (fatty acid amide hydrolase)
Source identifiers: MetaCyc RXN-20507, Rhea 45064, SABIO-RK 15172
MetaNetX MNXR168605
